A KEGG ortholog group

Name of this ortholog: small nucleolar RNA SNORA20
KEGG ortholog K14933
Symbol: SNORA20, ACA20

[Genes in model organisms]
- Homo sapiens (human): SNORA20B, 124900264, 124900497, 124900508, SNORA20
- Mus musculus (house mouse): Gm24615
- Rattus norvegicus (rat): Snora20, 120100366
